AQP1 (Homo sapiens): relations recorded in PathBank
The pairs below are inferred automatically from reactions and complexes. Any citations are for those, not for the pair itself.

AQP1 catalyses a step that follows the step catalysed by BST1; DBH; ENPP1.
AQP1 catalyses a step that precedes the step catalysed by BCHE; CES1; CES2.